Curated chemical-gene interactions, Comparative Toxicogenomics Database
Organism: Tigriopus japonicus

The compound results in increased expression of mRNA:
- CYP20A1 (PMID 28088650)

Effects on cell and tissue processes:
- the compound affects arachidonic acid metabolic process (PMID 27450237)
- the compound results in increased lipid biosynthetic process (PMID 27450237)
- Salicylates inhibits the reaction [the compound results in increased lipid biosynthetic process] (PMID 27450237)
- the compound results in increased palmitic acid biosynthetic process (PMID 27450237)

Compound: 2,2',4,4'-tetrabromodiphenyl ether (MeSH C511295)
